EC 3.4.22.2, papain (SABIO-RK enzyme)
Other names: papayotin; summetrin; velardon; papaine; Papaya peptidase I
Class: Hydrolases > Acting on peptide bonds (peptide hydrolases) > Cysteine endopeptidases

Reactions measured:
- H2O + t-Butyloxycarbonyl-Ala-Ala-Gly-p-nitroanilide <-> 4-Nitroaniline + t-Butyloxycarbonyl-Ala-Ala-Gly
- H2O + Benzyloxycarbonyl-phenylalanine-arginine 4-methylcoumarin-7-ylamide <-> Benzyloxycarbonyl-Phe-Arg + 7-Amino-4-methylcoumarin
- H2O + 2-Aminobenzoyl-FQQP-3-nitrotyrosine-D <-> QP-3-nitrotyrosine-D + 2-Aminobenzoyl-FQ
- H2O + 2-Aminobenzoyl-QQIIFQQPQQ-3-nitrotyrosine-D <-> QPQQ-3-nitrotyrosine-D + 2-Aminobenzoyl-QQIIFQ
- H2O + 2-Aminobenzoyl-QIIFQQPQQS-3-nitrotyrosine-PPD <-> QPQQS-3-nitrotyrosine-PPD + 2-Aminobenzoyl-QIIFQ
- H2O + 2-Aminobenzoyl-FRQQ-3-nitrotyrosine-D <-> QQ-3-nitrotyrosine-D + 2-Aminobenzoyl-FR
- H2O + 2-Aminobenzoyl-QPFRQQ-3-nitrotyrosine-D <-> QQ-3-nitrotyrosine-D + 2-Aminobenzoyl-QPFR
- H2O + 2-Aminobenzoyl-QQPFRQQAEL-3-nitrotyrosine-PPD <-> QQAEL-3-nitrotyrosine-PPD + 2-Aminobenzoyl-QQPFR
- H2O + 2-Aminobenzoyl-VQQP-3-nitrotyrosine-D <-> QP-3-nitrotyrosine-D + 2-Aminobenzoyl-VQ
- H2O + 2-Aminobenzoyl-FPVQQPF-3-nitrotyrosine-D <-> QPF-3-nitrotyrosine-D + 2-Aminobenzoyl-FPVQ
- H2O + 2-Aminobenzoyl-LQQP-3-nitrotyrosine-D <-> QP-3-nitrotyrosine-D + 2-Aminobenzoyl-LQ
- H2O + 2-Aminobenzoyl-QSYLQQPYPQ-3-nitrotyrosine-PPD <-> QPYPQ-3-nitrotyrosine-PPD + 2-Aminobenzoyl-QSYLQ
- H2O + 2-Aminobenzoyl-LQSP-3-nitrotyrosine-D <-> 2-Aminobenzoyl-LQ + SP-3-nitrotyrosine-D
- H2O + 2-Aminobenzoyl-SQELQSPQQS-3-nitrotyrosine-PPD <-> SPQQS-3-nitrotyrosine-PPD + 2-Aminobenzoyl-SQELQ
- H2O + 2-Aminobenzoyl-LQPQ-3-nitrotyrosine-D <-> 2-Aminobenzoyl-LQ + PQ-3-nitrotyrosine-D
- H2O + 2-Aminobenzoyl-FPQQ-3-nitrotyrosine-D <-> QQ-3-nitrotyrosine-D + 2-Aminobenzoyl-FP
- H2O + 2-Aminobenzoyl-QPQQP-3-nitrotyrosine-D <-> QP-3-nitrotyrosine-D + 2-Aminobenzoyl-QPQ
- H2O + 2-Aminobenzoyl-SQQP-3-nitrotyrosine-D <-> QP-3-nitrotyrosine-D + 2-Aminobenzoyl-SQ
- H2O + N-Benzoyl-L-arginine-4-nitroanilide <-> 4-Nitroaniline + N-Benzoyl-L-arginine